MNXR116642: RXN-11005.c

Reaction: alpha-CMBHC = alpha-CEHC
Not balanced or not checked.

The same reaction in each source database:
- MetaCyc RXN-11005: 5'-alpha-carboxylmethylbutylhydroxychroman => alpha-carboxyethylhydroxychroman
- ModelSEED rxn21305 (RXN-11005.c): 5'-alpha-CMBHC = alpha-CEHC
